Relations of Homo sapiens OR2M5 in Comparative Toxicogenomics Database, through Pathway Commons

OR2M5 is affected by benzo[a]pyrene [PMID 27901495]; valproic acid [PMID 29154799].